Regulon: NtrC regulon
Organism: Ralstonia metallidurans CH34
Source: RegPrecise 3
Regulator type: Transcription factor
Regulation mode: activator (repressor)
Size: 15 genes in 5 operons
Method: comparative genomics reconstruction; positions are relative to the first gene's start codon
Biological process: Nitrogen assimilation
Effector: Phosphorylated NtrB, signal histidine kinase
Regulator family: Fis
Regulator locus tag: Rmet_2059
Regulog: NtrC - Ralstonia

Regulated operons:
- ntrZ-ntrB-ntrC. Site: TGCACCAGGAAGGGGCG at -193 (score 4.4). Genes: ntrZ (Rmet_2061): Conserved hypothetical signal peptide protein; ntrB (Rmet_2060): Nitrogen regulation protein NR(II) (EC 2.7.3.-); ntrC (Rmet_2059): Nitrogen regulation protein NR(I), Fis family.
- amtB. Site: TGCGCCATCACGGCGCA at -185 (score 4.5). Genes: amtB (Rmet_4750): Ammonium transporter.
- glnA. Site: CGCACCGTTATGGTGTT at -297 (score 4.9). Genes: glnA (Rmet_2062): Glutamine synthetase type I (EC 6.3.1.2).
- narK-nasD-nasE-nasB-nasA. Site: CGCACCATTGCCGTGCG at -284 (score 5). Genes: narK (Rmet_4817): Nitrate/nitrite antiporter; nasD (Rmet_4818): Nitrite reductase, large subunit (EC 1.7.1.4); nasE (Rmet_4819): Nitrite reductase, small subunit (EC 1.7.1.4); nasB (Rmet_4820): Assimilatory nitrate reductase, small subunit (EC:1.7.99.4); nasA (Rmet_4821): Assimilatory nitrate reductase, large subunit (EC:1.7.99.4).
- dppA-dppB-dppC-dppD-dppF. Sites: CGCAGCATTGCGGGGCA at -218 (score 4.5); CGCACCAAAATGCGGCC at -91 (score 4.3). Genes: dppA (Rmet_3158): Dipeptide ABC transporter, substrate-binding component; dppB (Rmet_3157): Dipeptide ABC transporter, permease component 1; dppC (Rmet_3156): Dipeptide ABC transporter, permease component 2; dppD (Rmet_3155): Dipeptide ABC transporter, ATP-binding component 1; dppF (Rmet_3154): Dipeptide ABC transporter, ATP-binding component 2.
